Choline metabolism (selected pathways)
Diethanolamine Alters Proliferation and Choline Metabolism in Mouse Neural Precursor Cells. Mihai D. Niculescu, et al. Toxicol Sci. ;96(2):321-326. PMC2430108, F4

Choline metabolism (selected pathways). Metabolism of choline intersects with the homocysteine metabolism. Choline is phosphorylated to phosphocholine by choline kinase in the first step toward phosphatidylcholine synthesis. In an alternate pathway, choline serves as a methyl donor (through betaine) for the methylation of homocysteine to methionine.
